EC 6.4.1.2: acetyl-CoA carboxylase (BRENDA) (part 8 of 18)
Reaction: ATP + acetyl-CoA + HCO3- = ADP + phosphate + malonyl-CoA

Inhibitors (-) (continued):
- N-(3-[5-[3-(2-cyclopentylethoxy)phenyl]-1,3-dioxan-2-yl]propyl)acetamide; Homo sapiens [Keil 2010]
- N-(3-[5-[3-(2-cyclopropylethoxy)phenyl]-1,3-dioxan-2-yl]propyl)acetamide; Homo sapiens [Keil 2010]
- N-(3-[5-[3-(2-phenylethoxy)phenyl]-1,3-dioxan-2-yl]propyl)acetamide; Homo sapiens [Keil 2010]
- N-(3-[5-[3-(cyclobutylmethoxy)phenyl]-1,3-dioxan-2-yl]propyl)acetamide; Homo sapiens [Keil 2010]
- N-(3-[5-[6-(cyclopentyloxy)naphthalen-1-yl]-1,3-dioxan-2-yl]propyl)acetamide (moderate selective isoform ACC2 inhibitor); Homo sapiens [Keil 2010]
- N-(3-[cis-5-[4-(benzyloxy)phenoxy]-1,3-dioxan-2-yl]propyl)acetamide; Homo sapiens [Keil 2010]
- N-(3-[trans-5-[4-(benzyloxy)phenoxy]-1,3-dioxan-2-yl]propyl)acetamide; Homo sapiens [Keil 2010]
- N-(3-[trans-5-[4-(cyclopentyloxy)phenoxy]-1,3-dioxan-2-yl]propyl)acetamide; Homo sapiens [Keil 2010]
- N-(4-hydroxy-3-methoxycyclohexa-2,5-dien-1-yl)acetamide; Homo sapiens, Rattus norvegicus [Corbett 2010]
- N-(4-hydroxy-3-methoxyphenyl)acetamide; Homo sapiens, Rattus norvegicus [Corbett 2010]
- N-([3-[(2S)-4-(4-ethoxy-2-methylphenyl)-2-methylpiperazin-1-yl]-1,2,4-oxadiazol-5-yl]methyl)acetamide; Homo sapiens [Bourbeau 2013]
- N-3-[2-[2-chloro-(4-propoxyphenoxy)-1,3-thiazol-5-yl]-1-methylprop-2-yn-1-yl]acetamide; Homo sapiens [Clark 2007]
- N-[(1R)-1-[3-[(2S)-4-(4-ethoxy-2-methylphenyl)-2-methylpiperazin-1-yl]-1,2,4-oxadiazol-5-yl]ethyl]acetamide; Homo sapiens [Bourbeau 2013]
- N-[(1S)-1-[3-[(2S)-4-(4-ethoxy-2-methylphenyl)-2-methylpiperazin-1-yl]-1,2,4-oxadiazol-5-yl]ethyl]acetamide; Homo sapiens [Bourbeau 2013]
- N-[(2R)-4-(4-[[5-(benzyloxy)pyridin-2-yl]oxy]phenyl)butan-2-yl]acetamide; Homo sapiens [Keil 2010]
- N-[(2R)-4-(4-[[6-(propan-2-yloxy)pyridin-3-yl]oxy]phenyl)butan-2-yl]acetamide; Homo sapiens [Keil 2010]
- N-[(2S)-1-(4-[[6-(propan-2-yloxy)pyridin-3-yl]oxy]phenoxy)propan-2-yl]acetamide; Homo sapiens [Keil 2010]
- N-[(2S)-4-(4-[[5-(benzyloxy)pyridin-2-yl]oxy]phenyl)butan-2-yl]acetamide; Homo sapiens [Keil 2010]
- N-[(2S)-4-(4-[[5-(propan-2-yloxy)pyridin-2-yl]oxy]phenyl)butan-2-yl]acetamide; Homo sapiens [Keil 2010]
- N-[(2S)-4-(4-[[6-(propan-2-yloxy)pyridin-3-yl]oxy]phenyl)butan-2-yl]acetamide; Homo sapiens [Keil 2010]
- N-[(2S)-4-(4-[[6-(propan-2-yloxy)pyridin-3-yl]oxy]phenyl)butan-2-yl]cyclopropanecarboxamide; Homo sapiens [Keil 2010]
- N-[(2S)-4-[2-[4-(propan-2-yloxy)phenoxy]-1,3-thiazol-5-yl]but-3-yn-2-yl]acetamide; Homo sapiens [Keil 2010]
- N-[(R)-3-[4-(6-isopropoxy-pyridin-3-yloxy)-phenyl]-1-methyl-propyl]-acetamide (submicromolar dualACC1/2 inhibitor); Homo sapiens, Rattus norvegicus [Keil 2010]
- N-[(S)-3-[4-(6-isopropoxy-pyridin-3-yloxy)-phenyl]-1-methyl-propyl]-acetamide (submicromolar dualACC1/2 inhibitor); Homo sapiens, Rattus norvegicus [Keil 2010]
- N-[1'-(10,11-dihydro-5H-dibenzo[b,f]azepin-5-ylcarbonyl)-4-oxo-3,4-dihydro-1H-spiro[naphthalene-2,4'-piperidin]-6-yl]butanamide (4% inhibition at 0.01 mM); Mus musculus [Shinde 2008]
- N-[1'-[(2,6-diphenylpyridin-4-yl)carbonyl]-4-oxo-3,4-dihydrospiro[chromene-2,4'-piperidin]-6-yl]-N-methylbutanamide (83% inhibition at 0.01 mM); Mus musculus [Shinde 2008]
- N-[1'-[(2,6-diphenylpyridin-4-yl)carbonyl]-4-oxo-3,4-dihydrospiro[chromene-2,4'-piperidin]-6-yl]butanamide; Mus musculus [Shinde 2008]
- N-[1-(4'-(4-[(5,6,7,8-tetrahydroxynaphthalen-2-yl)oxy]phenoxy)biphenyl-4-yl)ethyl]acetamide; Homo sapiens [Haque 2009]
- N-[1-(4-(6-[4-(benzyloxy)phenoxy]pyridin-3-yl)phenyl)ethyl]acetamide; Homo sapiens [Haque 2009]
- N-[1-(4-(6-[4-(propan-2-yloxy)phenoxy]pyridin-3-yl)phenyl)ethyl]acetamide; Homo sapiens [Haque 2009]
- N-[1-methyl-3-(2-[4-[(1-methylethyl)amino]phenoxy]-1,3-thiazol-5-yl)prop-2-yn-1-yl]acetamide; Homo sapiens [Clark 2006]
- N-[1-methyl-3-(2-[4-[(1-methylethyl)sulfanyl]phenoxy]-1,3-thiazol-5-yl)prop-2-yn-1-yl]acetamide; Homo sapiens [Clark 2006]
- N-[1-methyl-3-(2-phenoxy-1,3-thiazol-5-yl)prop-2-yn-1-yl]acetamide; Homo sapiens [Clark 2006]
- N-[1-methyl-3-[2-(3-phenoxyphenoxy)-1,3-thiazol-5-yl]prop-2-yn-1-yl]acetamide; Homo sapiens [Clark 2006]
- N-[1-methyl-3-[2-(4-phenoxyphenoxy)-1,3-thiazol-5-yl]prop-2-yn-1-yl]acetamide; Homo sapiens [Clark 2006]
- N-[1-methyl-3-[2-(4-propoxyphenoxy)-1,3-thiazol-5-yl]prop-2-yn-1-yl]acetamide; Homo sapiens [Clark 2007]
- N-[3-(2-[4-[(ethylperoxy)sulfanyl]phenoxy]-1,3-thiazol-5-yl)-1-methylprop-2-yn-1-yl]acetamide; Homo sapiens [Clark 2006]
- N-[3-(2-[4-[3-(dimethylamino)propoxy]phenoxy]-1,3-thiazol-5-yl)-1-methylprop-2-yn-1-yl]acetamide; Homo sapiens [Clark 2006]
- N-[3-(4-[[5-(cyclopentyloxy)pyridin-2-yl]oxy]phenyl)propyl]acetamide; Homo sapiens [Keil 2010]
- N-[3-(trans-5-[[5-(benzyloxy)pyridin-2-yl]oxy]-1,3-dioxan-2-yl)propyl]acetamide; Homo sapiens [Keil 2010]
- N-[3-[2-(2-ethoxyphenoxy)-1,3-thiazol-5-yl]-1-methylprop-2-yn-1-yl]acetamide; Homo sapiens [Clark 2006]
- N-[3-[2-(2-methoxyphenoxy)-1,3-thiazol-5-yl]-1-methylprop-2-yn-1-yl]acetamide; Homo sapiens [Clark 2006]
- N-[3-[2-(3,4-dimethoxyphenoxy)-1,3-thiazol-5-yl]-1-methylprop-2-yn-1-yl]acetamide; Homo sapiens [Clark 2006]
- N-[3-[2-(3,5-dimethoxyphenoxy)-1,3-thiazol-5-yl]-1-methylprop-2-yn-1-yl]acetamide; Homo sapiens [Clark 2006]
- N-[3-[2-(3-methoxyphenoxy)-1,3-thiazol-5-yl]-1-methylprop-2-yn-1-yl]acetamide; Homo sapiens [Clark 2006]
- N-[3-[2-(4-[[(ethylamino)oxy]methoxy]phenoxy)-1,3-thiazol-5-yl]-1-methylprop-2-yn-1-yl]acetamide; Homo sapiens [Clark 2006]
- N-[3-[2-(4-ethoxyphenoxy)-1,3-thiazol-5-yl]-1-methylprop-2-yn-1-yl]acetamide; Homo sapiens [Clark 2006]
- N-[3-[2-(4-hydroxyphenoxy)-1,3-thiazol-5-yl]-1-methylprop-2-yn-1-yl]acetamide; Homo sapiens [Clark 2006]
- N-[3-[2-(4-methoxyphenoxy)-1,3-thiazol-5-yl]-1-methylprop-2-yn-1-yl]acetamide; Homo sapiens [Clark 2006]
- N-[3-[2-[2-[(dimethylamino)methyl]-4-(2-methylpropoxy)phenoxy]-1,3-thiazol-5-yl]-1-methylprop-2-yn-1-yl]acetamide; Homo sapiens [Clark 2007]
- N-[3-[2-[2-[(E)-(hydroxyimino)methyl]-4-(2-methylpropoxy)phenoxy]-1,3-thiazol-5-yl]-1-methylprop-2-yn-1-yl]acetamide; Homo sapiens [Clark 2007]
- N-[3-[2-[2-[(methoxymethyl)amino]-4-(2-methylpropoxy)phenoxy]-1,3-thiazol-5-yl]-1-methylprop-2-yn-1-yl]acetamide; Homo sapiens [Clark 2007]
- N-[4-(4-[[2-(propan-2-yloxy)pyrimidin-5-yl]oxy]phenyl)butan-2-yl]acetamide; Homo sapiens [Keil 2010]
- N-[4-(4-[[5-(benzyloxy)pyridin-2-yl]oxy]phenyl)butan-2-yl]acetamide; Homo sapiens [Keil 2010]
- N-[4-(4-[[5-(cyclopentyloxy)pyridin-2-yl]oxy]phenyl)butan-2-yl]acetamide; Homo sapiens [Keil 2010]
- N-[4-(4-[[5-(propan-2-yloxy)pyrazin-2-yl]oxy]phenyl)butan-2-yl]acetamide; Homo sapiens [Keil 2010]
- N-[4-(4-[[5-(propan-2-yloxy)pyridin-2-yl]oxy]phenyl)butan-2-yl]acetamide; Homo sapiens [Keil 2010]
- N-[4-(4-[[6-(benzyloxy)pyridin-3-yl]oxy]phenyl)butan-2-yl]acetamide; Homo sapiens [Keil 2010]
- N-[4-(4-[[6-(propan-2-yloxy)pyridazin-3-yl]oxy]phenyl)butan-2-yl]acetamide; Homo sapiens [Keil 2010]
- N-[4-(4-[[6-(propan-2-yloxy)pyridin-3-yl]oxy]phenyl)butan-2-yl]cyclopropanecarboxamide; Homo sapiens [Keil 2010]
- N-[4-(4-[[6-(propan-2-yloxy)pyridin-3-yl]oxy]phenyl)butan-2-yl]formamide; Homo sapiens [Keil 2010]
- N-[4-oxo-1'-(10H-phenothiazin-10-ylcarbonyl)-3,4-dihydro-1H-spiro[naphthalene-2,4'-piperidin]-6-yl]butanamide (48% inhibition at 0.01 mM); Mus musculus [Shinde 2008]
- N-[4-oxo-1'-(10H-phenoxazin-10-ylcarbonyl)-3,4-dihydro-1H-spiro[naphthalene-2,4'-piperidin]-6-yl]butanamide; Mus musculus [Shinde 2008]
- N-tert-butyl-4-[4-([2-[(ethylcarbamoyl)amino]-1-benzothiophen-3-yl]carbonyl)piperazin-1-yl]piperidine-1-carboxamide; Homo sapiens [Chonan 2011]
- Na+; Anser anser, Acidianus brierleyi [Rainwater 1982, Chuakrut 2003a]
- Na+ (the enzyme shows less than 50% activity when the concentration is higher than 40 mM); Acidianus brierleyi [Chuakrut 2003b]
- NaCl (30% inhibition at 100 mM); Rattus norvegicus [Boone 2000]
- NADH; Ricinus communis, Pisum sativum [Finlayson 1983, Bettey 1992]
- NADPH; Ricinus communis [Finlayson 1983]
- oleoyl-CoA; Rattus norvegicus [Tanabe 1981, Inoue 1975]
- oxaloacetate; Ricinus communis [Finlayson 1983]
- oxaloacetate (weak); Zea mays [Nikolau 1984]
- p-chloromercuribenzoate; Rattus norvegicus [Ahmad 1981]
- palmitate; Cyclotella cryptica [Roessler 1990]
- palmitoleoyl-CoA; Rattus norvegicus [Tanabe 1981]
- palmitoyl-1,N6-etheno-CoA; Rattus norvegicus [Tanabe 1981]
- Palmitoyl-4'-phosphopantetheine; Rattus norvegicus [Tanabe 1981]
- palmitoyl-acyl carrier protein (5 min, 55% inhibition, decrease of inhibition thereafter. Enzyme exhibits a significant hysteresis in presence of palmitoyl-acyl carrier protein. Allosteric inhibitor, the pantothenic acid moiety of palmitoyl-acyl carrier protein is responsible for the inhibition. Competitive with respect to acetyl-CoA); Escherichia coli [Evans 2017]
- palmitoyl-CoA; Rattus norvegicus, Cyclotella cryptica, Zea mays, Homo sapiens [Tanabe 1981, Miller 1975, Inoue 1975, Thampy 1989, Roessler 1990, Herbert 1996, Trumble 1995, Cheng 2007]
- palmitoyl-dephospho-CoA; Rattus norvegicus [Tanabe 1981]
- Palmitoyl-inosino-CoA; Rattus norvegicus [Tanabe 1981]
- Palmitoyl-keto-CoA; Rattus norvegicus [Tanabe 1981]
- Phenyl chloromercuribenzoate; Persea americana [Mohan 1980]
- Phenylglyoxal; Anser anser [Rainwater 1982]
- phosphate; Cyclotella cryptica [Roessler 1990]
- phosphoenolpyruvate (weak); Zea mays [Nikolau 1984]
- PII protein (recombinant Arabidopsis PII protein inhibits chloroplastic ACCase activity dose-dependently and noncompetitively via binding to its BCCP subunit, and this is completely reversed in the presence of 2-oxoglutarate, pyruvate, or oxaloacetate. PII protein decreases the Vmax of the ACCase reaction without altering the Km for acetyl-CoA); Arabidopsis thaliana [Bourrellier 2010]
- pinoxaden; Lolium rigidum [Yu 2007]
- pinoxaden (development of cross- and multiresistance in Alopecurus myosuroides against the ACCase inhibitor, overview); Alopecurus myosuroides [Petit 2010]
- propan-2-yl 4-[(4-(4-[(2,6-diphenylpyridin-4-yl)carbonyl]piperazin-1-yl)piperidin-1-yl)carbonyl]piperidine-1-carboxylate; Homo sapiens [Chonan 2009]
- propan-2-yl 4-[4-([2-[(ethylcarbamoyl)amino]-1-benzothiophen-3-yl]carbonyl)piperazin-1-yl]piperidine-1-carboxylate; Homo sapiens [Chonan 2011]
- propan-2-yl 4-[4-([2-[(ethylcarbamoyl)amino]-5-methyl-1-benzothiophen-3-yl]carbonyl)piperazin-1-yl]piperidine-1-carboxylate maleate; Homo sapiens [Chonan 2011]
- propan-2-yl 4-[4-([2-[(ethylcarbamoyl)amino]-6-methyl-1-benzothiophen-3-yl]carbonyl)piperazin-1-yl]piperidine-1-carboxylate; Homo sapiens [Chonan 2011]
- propionyl-CoA (below 0.1 mM almost as effective as substrate as acetyl-CoA, inhibitory at higher concentrations); Zea mays [Nikolau 1984]
- pseudopeptide pyrrolidinedione inhibitor; Acinetobacter baumannii, Klebsiella pneumoniae [Alves 2011]
- pyridoxal 5'-phosphate; Homo sapiens [Brownsey 2006]
- pyridoxal 5'-phosphate (acetyl-CoA protects); Anser anser [Rainwater 1982]
- pyridoxal phosphate; Rattus norvegicus [Brownsey 2006]
- pyridoxal phosphate (weak inhibitor; weak inhibitor); Homo sapiens [Tong 2006]
- Quizalofop; Alopecurus myosuroides, Festuca rubra, Zea mays, Toxoplasma gondii [Price 2003, Zuther 1999]
- Quizalofop (ACCase2 isoform is about 1/2000 as sensitive as ACCase1 isoform. Mixed-type inhibition of ACCase1 isoform with respect to acetyl-CoA or ATP); Zea mays [Herbert 1996]
- Quizalofop (mesophyll chloroplast isoform reveals 1000fold greater sensitivity than non-mesophyll chloroplast isoform); Zea mays [Herbert 1994]
- Quizalofop (seed enzyme which carboxylates acety-CoA and propionyl-CoA has two separate active sites. One site binds either acetyl-CoA or propionyl-CoA and is inhibited by quizalofop. The other site is specific for acetyl-CoA and is much less inhibited by quizalofop. The leaf enzyme is not able to carboxylate propionyl-CoA and is insensitive to quizalofop); Pisum sativum [Dehaye 1994]
- Rat milk; Rattus norvegicus [Miller 1975]
- S-carboxymethyl-CoA; Gallus gallus, Saccharomyces cerevisiae [Lill 1991]
- S-cetyl-CoA; Rattus norvegicus [Tanabe 1981]
- Sethoxydim; Lolium rigidum, Zea mays, Homo sapiens [Zagnitko 2001, Tong 2006, Zhang 2006, Yu 2007]
- Sethoxydim (0.01 mM, 65-80% inhibition of acetyl-CoA carboxylase I, less than 50% inhibition of acetyl-CoA carboxylase II); Zea mays [Egli 1993]
- single-stranded DNA (inhibits the reaction catalyzed by carboxyltransferase in a competitive manner with respect to both malonyl-CoA and biocytin. DNA and heparin can also bind to the enzyme simultaneously, but the binding of either molecule has a strong synergistic effect on binding of the other, binding structure and inhibition mechanism, overview); Escherichia coli [Benson 2008]
- soraphen A; Homo sapiens, Mus musculus [Tong 2006, Raymer 2009, Schreurs 2009]
- soraphen A (inhibitor reduces the levels of malonyl-CoA in endothelial cells); Homo sapiens [Glatzel 2018]
- soraphen A (inhibits the enzyme allosterically by stabilizing a catalytically inactive conformation of the biotin carboxylase domain); Saccharomyces cerevisiae [Wei 2015]
- soraphen A (macrocyclic polyketide secreted by soil-dwelling myxobacterium Sorangium cellulosum, acts on the biotin carboxylase domain); Arabidopsis thaliana, Homo sapiens, Hordeum vulgare, Mus musculus, Oryza sativa, Rattus norvegicus, Saccharomyces cerevisiae, Schizosaccharomyces pombe [Tong 2005]
- soraphen A (natural macrocyclic polyketid, inhibition mechanism, the inhibitor binds to an allosteric site in vicinity to the active site at the biotin carboxylase domain dimer interface causing only small coformational changes, binding structure and specificity); Saccharomyces cerevisiae [Shen 2004]
- soraphen A (noncompetitive, binds to the BC domain); Phytophthora infestans, Pyricularia grisea, Ustilago maydis [Weatherly 2004]
- stearoyl-CoA; Rattus norvegicus [Tanabe 1981]
- succinyl-CoA; Metallosphaera sedula [Hugler 2003]
- succinyl-CoA (0.5 mM, 84% inhibition of acetyl-CoA carboxylase); Acidianus brierleyi [Chuakrut 2003a]
- succinyl-CoA (57% inhibition at 0.5 mM; 84% inhibition at 0.5 mM); Acidianus brierleyi [Chuakrut 2003b]
- sulfate (25 mM, more than 50% inhibition); Acidianus brierleyi [Chuakrut 2003a]
- sulfate (sulfate inhibits the enzyme activity by more than 50% at concentrations of 25 mM); Acidianus brierleyi [Chuakrut 2003b]
- tall oil fatty acid; Homo sapiens [Kim 2007]
- tepraloxydim (a herbicide, binding mode and structure-activity relationship, molecular inhibition mechanism, overview); Saccharomyces cerevisiae [Xiang 2009]
- tert-butyl ([trans-4-[([[2-(3,5-dimethylisoxazol-4-yl)-quinolin-4-yl]carbonyl]amino)-methyl]cyclohexyl]methyl)carbamate; Rattus norvegicus [Bengtsson 2011]
- tert-butyl ([trans-4-[([[2-(3,5-dimethylisoxazol-4-yl)-quinolin-4-yl]carbonyl]amino)methyl]cyclohexyl]methyl)carbamate; Homo sapiens [Bengtsson 2011]
- tert-butyl ([trans-4-[([[2-(4-[2-[(2-methoxyethyl)-amino]ethyl]piperidin-1-yl)quinolin-4-yl]carbonyl]amino)-methyl]cyclohexyl]methyl)carbamate; Rattus norvegicus [Bengtsson 2011]
- tert-butyl ([trans-4-[([[2-(4-[2-[(2-methoxyethyl)-amino]ethyl]piperidin-1-yl)quinolin-4-yl]carbonyl]amino)methyl]cyclohexyl]methyl)carbamate; Homo sapiens [Bengtsson 2011]
- tert-butyl 4-[4-([2-[(ethylcarbamoyl)amino]-1-benzothiophen-3-yl]carbonyl)piperazin-1-yl]piperidine-1-carboxylate; Homo sapiens [Chonan 2011]
- tert-butyl [(4-[[(naphthalen-2-ylsulfonyl)amino]methyl]cyclohexyl)methyl]carbamate; Homo sapiens, Rattus norvegicus [Bengtsson 2011]
- tert-butyl [(trans-4-((6-phenyl-1H-pyrrolo[2,3-b]-pyridine-4-carboxamido)methyl)cyclohexyl]methyl)carbamate; Homo sapiens, Rattus norvegicus [Bengtsson 2011]
- tert-butyl [(trans-4-[([[2-(1H-pyrazol-4-yl)quinolin-4-yl]-carbonyl]amino)methyl]cyclohexyl)methyl]carbamate; Homo sapiens [Bengtsson 2011]
- tert-butyl [(trans-4-[([[2-(1H-pyrazol-4-yl)quinolin-4-yl]-carbonyl]amino)methyl]cyclohexyl]methyl)carbamate; Rattus norvegicus [Bengtsson 2011]
- tert-butyl [(trans-4-[[(2-methyl-6-phenylisonicotinoyl)-amino]methyl]cyclohexyl)methyl]carbamate; Homo sapiens, Rattus norvegicus [Bengtsson 2011]
- tert-butyl [(trans-4-[[(2-phenylisonicotinoyl)amino]-methyl]cyclohexyl)methyl]carbamate; Rattus norvegicus [Bengtsson 2011]
- tert-butyl [(trans-4-[[(2-phenylisonicotinoyl)amino]methyl]cyclohexyl)methyl]carbamate; Homo sapiens [Bengtsson 2011]
- tert-butyl [(trans-4-[[([2-[3-(aminomethyl)phenyl]-quinolin-4-yl]carbonyl)amino]methyl]cyclohexyl)methyl]carbamate; Homo sapiens [Bengtsson 2011]
- tert-butyl [(trans-4-[[([2-[4-(2-aminoethyl)piperidin-1-yl]quinolin-4-yl]carbonyl)amino]methyl]cyclohexyl)methyl]carbamate; Homo sapiens, Rattus norvegicus [Bengtsson 2011]
- tert-butyl [(trans-4-[[([2-[4-(2-hydroxyethyl)piperazin-1-yl]quinolin-4-yl]carbonyl)amino]-methyl]cyclohexyl)methyl]-carbamate; Rattus norvegicus [Bengtsson 2011]
- tert-butyl [(trans-4-[[([2-[4-(2-hydroxyethyl)piperazin-1-yl]quinolin-4-yl]carbonyl)amino]methyl]cyclohexyl)methyl]-carbamate; Homo sapiens [Bengtsson 2011]
- tert-butyl [(trans-4-[[([2-[4-(2-hydroxyethyl)piperazin-1-yl]quinolin-4-yl]carbonyl)amino]methyl]cyclohexyl)methyl]carbamate; Homo sapiens [Bengtsson 2011]
- tert-butyl [(trans-4-[[([2-[4-(2-hydroxyethyl)piperidin-1-yl]quinolin-4-yl]carbonyl)amino]-methyl]cyclohexyl)-methyl]carbamate; Rattus norvegicus [Bengtsson 2011]
- tert-butyl [(trans-4-[[([2-[4-(2-hydroxyethyl)piperidin-1-yl]quinolin-4-yl]carbonyl)amino]methyl]cyclohexyl)methyl]carbamate; Homo sapiens [Bengtsson 2011]
- tert-butyl [(trans-4-[[([2-[4-(aminomethyl)phenyl]quinolin-4-yl]carbonyl)amino]methyl]cyclohexyl)methyl]carbamate acetate; Homo sapiens [Bengtsson 2011]
- tert-butyl [(trans-4-[[([2-[4-(aminomethyl)piperidin-1-yl]quinolin-4-yl]carbonyl)amino]methyl]-cyclohexyl)methyl]carbamate; Rattus norvegicus [Bengtsson 2011]
- tert-butyl [(trans-4-[[([2-[4-(aminomethyl)piperidin-1-yl]quinolin-4-yl]carbonyl)amino]methyl]cyclohexyl)methyl]carbamate; Homo sapiens [Bengtsson 2011]
- tert-butyl [(trans-4-{[({2-[4-(aminomethyl)phenyl]quinolin-4-yl}carbonyl)amino]methyl}cyclohexyl)methyl]carbamate; Homo sapiens [Bengtsson 2011]
- tert-butyl [[cis-4-([[(2-phenylquinolin-4-yl)carbonyl]-amino]methyl)cyclohexyl]methyl]carbamate; Homo sapiens, Rattus norvegicus [Bengtsson 2011]
- tert-butyl [[trans-4-([[(2-(piperazin-1-yl)quinolin-4-yl)-carbonyl]amino]methyl)cyclohexyl]methyl]carbamate; Homo sapiens, Rattus norvegicus [Bengtsson 2011]
- tert-butyl [[trans-4-([[(2-[1-[2-(dimethylamino)ethyl]-1H-pyrazol-4-yl]quinolin-4-yl)carbonyl]-amino]methyl)cyclohexyl]methyl]carbamate; Homo sapiens, Rattus norvegicus [Bengtsson 2011]
- tert-butyl [[trans-4-([[(2-[1-[2-(dimethylamino)ethyl]-1H-pyrazol-4-yl]quinolin-4-yl)carbonyl]amino]methyl)cyclohexyl]methyl]carbamate; Homo sapiens [Bengtsson 2011]
- tert-butyl [[trans-4-([[(2-[3-(aminomethyl)phenyl]-quinolin-4-yl)carbonyl]amino]methyl)cyclohexyl]methyl]carbamate; Homo sapiens, Rattus norvegicus [Bengtsson 2011]
- tert-butyl [[trans-4-([[(2-[3-[2-(dimethylamino)ethoxy]-azetidin-1-yl]-quinolin-4-yl)carbonyl]-amino]methyl)cyclohexyl]methyl]carbamate; Rattus norvegicus [Bengtsson 2011]
- tert-butyl [[trans-4-([[(2-[3-[2-(dimethylamino)ethoxy]-azetidin-1-yl]-quinolin-4-yl)carbonyl]amino]methyl)cyclohexyl]methyl]carbamate; Homo sapiens [Bengtsson 2011]
- tert-butyl [[trans-4-([[(2-[4-(aminomethyl)phenyl]quinolin-4-yl)carbonyl]amino]methyl)cyclo-hexyl]methyl]carbamate acetate; Rattus norvegicus [Bengtsson 2011]
- tert-butyl [[trans-4-([[(2-[4-(aminomethyl)phenyl]quinolin-4-yl)carbonyl]amino]methyl)cyclohexyl]methyl]carbamate; Homo sapiens [Bengtsson 2011]
- tert-butyl [[trans-4-([[(2-[4-[2-(dimethylamino)ethyl]-piperidin-1-yl]quinolin-4-yl)carbonyl]-amino]methyl)cyclohexyl]-methyl]carbamate; Rattus norvegicus [Bengtsson 2011]
- tert-butyl [[trans-4-([[(2-[4-[2-(dimethylamino)ethyl]-piperidin-1-yl]quinolin-4-yl)carbonyl]amino]methyl)cyclohexyl]-methyl]carbamate; Homo sapiens [Bengtsson 2011]
- tert-butyl [[trans-4-([[(2-[4-[2-(dimethylamino)ethyl]-piperidin-1-yl]quinolin-4-yl)carbonyl]amino]methyl)cyclohexyl]methyl]carbamate; Homo sapiens [Bengtsson 2011]
- tert-butyl [[trans-4-([[(2-chloroquinolin-4-yl)carbonyl]-amino]methyl)cyclohexyl]methyl]carbamate; Homo sapiens, Rattus norvegicus [Bengtsson 2011]
- tert-butyl [[trans-4-([[(2-phenylquinolin-4-yl)carbonyl]-amino]methyl)cyclohexyl]methyl]carbamate; Homo sapiens, Rattus norvegicus [Bengtsson 2011]
- tert-butyl [[trans-4-([[(2-phenylquinolin-4-yl)sulfonothioyl]amino]methyl)cyclohexyl]methyl]carbamate; Homo sapiens, Rattus norvegicus [Bengtsson 2011]
- tert-butyl [[trans-4-([[(2-piperazin-1-ylquinolin-4-yl)-carbonyl]amino]methyl)cyclohexyl]methyl]carbamate; Homo sapiens [Bengtsson 2011]
- tert-butyl [[trans-4-([[(2-pyridin-4-ylquinolin-4-yl)carbonyl]amino]methyl)-cyclohexyl]methyl]carbamate; Homo sapiens, Rattus norvegicus [Bengtsson 2011]
- tert-butyl [[trans-4-([[(2-pyridin-4-ylquinolin-4-yl)carbonyl]amino]methyl)cyclohexyl]methyl]carbamate; Homo sapiens [Bengtsson 2011]
- tert-butyl[[trans-4-([[(2-chloroquinolin-4-yl)carbonyl]-amino]methyl)cyclohexyl]methyl]carbamate; Homo sapiens [Bengtsson 2011]
- tetrahydro-2H-pyran-4-yl [[trans-4-([[(2-[4-[2-(di-methylamino)ethyl]piperidin-1-yl]quinolin-4-yl)carbonyl]-amino]-methyl)cyclohexyl]methyl]carbamate; Rattus norvegicus [Bengtsson 2011]
- tetrahydro-2H-pyran-4-yl [[trans-4-([[(2-[4-[2-(di-methylamino)ethyl]piperidin-1-yl]quinolin-4-yl)carbonyl]-amino]methyl)cyclohexyl]methyl]carbamate; Homo sapiens [Bengtsson 2011]
- tetrahydro-2H-pyran-4-yl [[trans-4-([[(2-[4-[2-(di-methylamino)ethyl]piperidin-1-yl]quinolin-4-yl)carbonyl]amino]methyl)cyclohexyl]methyl]carbamate; Homo sapiens [Bengtsson 2011]
- tetrahydrofuran; Yarrowia lipolytica [Mishina 1981]
- tralkoxydim; Lolium rigidum [Zhang 2006, Yu 2007]
- Trifop; Hordeum vulgare, Triticum aestivum, Zea mays [Rendina 1990]
- xanthurenate; Rattus norvegicus [Tanabe 1981]
- Zn2+ (forward reaction); Glycine max [Plank 2001]

References:
[Nikolau 1984] Nikolau, B.J.; Hawke, J.C. Purification and characterization of maize leaf acetyl-coenzyme A carboxylase (1984), Arch. Biochem. Biophys., 228, 86-96.
[Finlayson 1983] Finlayson, S.A.; Dennis, D.T. Acetyl-coenzyme A carboxylase from the developing endosperm of Ricinus communis. I. Isolation and characterization (1983), Arch. Biochem. Biophys., 225, 576-585.
[Rainwater 1982] Rainwater, D.L.; Kolattukudy, P.E. Purification and characterization of acyl-CoA carboxylase from the goose uropygial gland which produces multimethyl-branched acids and evidence for its identity with avian acetyl-CoA carboxylase (1982), Arch. Biochem. Biophys., 213, 372-383.
[Mishina 1981] Mishina, M.; Kamiryo, T.; Numa, S. Acetyl-CoA carboxylase from Candida lipolytica. EC 6.4.1.2 Acetyl-CoA:carbon-dioxide ligase (ADP-forming) (1981), Methods Enzymol., 71, 37-44.
[Ahmad 1981] Ahmad, F.; Ahmad, P.M. Acetyl-CoA carboxylase from rat mammary gland (including an additional step yielding fatty acid synthase) (1981), Methods Enzymol., 71, 16-26.
[Tanabe 1981] Tanabe, T.; Nakanishi, S.; Hashimoto, T.; Ogiwara, H.; Nikawa, J.I.; Numa, S. Acetyl-CoA carboxylase from rat liver. EC 6.4.1.2 Acetyl-CoA:carbon-dioxide ligase (ADP-forming) (1981), Methods Enzymol., 71, 5-16.
[Miller 1975] Miller, A.L.; Levy, H.R. Acetyl-CoA carboxylase from rat mammary gland (1975), Methods Enzymol., 35B, 11-17.
[Inoue 1975] Inoue, H.; Lowenstein, J.M. Acetyl coenzyme A carboxylase from rat liver (1975), Methods Enzymol., 35B, 3-11.
[Mohan 1980] Mohan, S.B.; Kekwick, R.G.O. Acetyl-coenzyme A carboxylase from avocado (Persea americana) plastids and spinach (Spinacia oleracea) chloroplasts (1980), Biochem. J., 187, 667-676.
[Egli 1993] Egli, M.A.; Gegenbach, B.G.; Gronwald, J.W.; Somers, D.A.; Wyse, D.L. Characterization of maize acetyl-coenzyme A carboxylase (1993), Plant Physiol., 101, 499-506.
[Bettey 1992] Bettey, M.; Ireland, R.J.; Smith, A.M. Purification and characterization of acetyl CoA carboxylase from developing pea embryos (1992), J. Plant Physiol., 140, 513-520.
[Thampy 1989] Thampy, K.G. Formation of malonyl coenzyme A in rat heart. Identification and purification of an isozyme of A carboxylase from rat heart (1989), J. Biol. Chem., 264, 17631-17634.
[Roessler 1990] Roessler, P.G. Purification and characterization of acetyl-CoA carboxylase from diatom Cyclotella cryptica (1990), Plant Physiol., 92, 73-78.
[Rendina 1990] Rendina, A.R.; Craig-Kennard, A.C.; Beaudoin, J.D.; Breen, M.K. Inhibition of acetyl-coenzyme A carboxylase by two classes of grass-selective herbicides (1990), J. Agric. Food Chem., 38, 1282-1287.
[Herbert 1996] Herbert, D.; Price, L.J.; Alban, C.; Dehaye, L.; Job, D.; Cole, D.J.; Pallett, K.E.; Harwood, J.L. Kinetic studies on two isoforms of acetyl-CoA carboxylase from maize leaves (1996), Biochem. J., 318, 997-1006.
[Trumble 1995] Trumble, G.E.; Smith, M.A.; Winder, W.W. Purification and characterization of rat skeletal muscle acetyl-CoA carboxylase (1995), Eur. J. Biochem., 231, 192-198.
[Lill 1991] Lill, U.; Kollmann-Koch, A.; Bibinger, A.; Eggerer, H. Inhibitors of metabolic reactions. Scope and limitation of acyl-CoA-analogue CoA-thioethers (1991), Eur. J. Biochem., 198, 767-773.
[Dehaye 1994] Dehaye, L.; Alban, C.; Job, C.; Douce, R.; Job, D. Kinetics of the two forms of acetyl-CoA carboxylase from Pisum sativum. Correlation of the substrate specificity of the enzymes and sensitivity towards aryloxyphenoxypropionate herbicides (1994), Eur. J. Biochem., 225, 1113-1123.
[Herbert 1994] Herbert, D.; Alban, C.; Cole, D.J.; Pallett, K.E.; Harwood, J.L. Characteristics of two forms of acetyl-CoA carboxylase from maize leaves (1994), Biochem. Soc. Trans., 22, 261S.
[Price 2003] Price, L.J.; Herbert, D.; Moss, S.R.; Cole, D.J.; Harwood, J.L. Graminicide insensitivity correlates with herbicide-binding co-operativity on acetyl-CoA carboxylase isoforms (2003), Biochem. J., 375, 415-423.
[Hugler 2003] Hugler, M.; Krieger, R.S.; Jahn, M.; Fuchs, G. Characterization of acetyl-CoA/propionyl-CoA carboxylase in Metallosphaera sedula. Carboxylating enzyme in the 3-hydroxypropionate cycle for autotrophic carbon fixation (2003), Eur. J. Biochem., 270, 736-744.
[Boone 2000] Boone, A.N.; Chan, A.; Kulpa, J.E.; Brownsey, R.W. Bimodal activation of acetyl-CoA carboxylase by glutamate (2000), J. Biol. Chem., 275, 10819-10825.
[Plank 2001] Plank, D.W.; Gengenbach, B.G.; Gronwald, J.W. Effect of iron on activity of soybean multi-subunit acetyl-coenzyme A carboxylase (2001), Physiol. Plant., 112, 183-194.
[Zuther 1999] Zuther, E.; Johnson, J.J.; Haselkorn, R.; McLeod, R.; Gornicki, P. Growth of Toxoplasma gondii is inhibited by aryloxyphenoxypropionate herbicides targeting acetyl-CoA carboxylase (1999), Proc. Natl. Acad. Sci. USA, 96, 13387-13392.
[Zagnitko 2001] Zagnitko, O.; Jelenska, J.; Tevzadze, G.; Haselkorn, R.; Gornicki, P. An isoleucine/leucine residue in the carboxyltransferase domain of acetyl-CoA carboxylase is critical for interaction with aryloxyphenoxypropionate and cyclohexanedione inhibitors (2001), Proc. Natl. Acad. Sci. USA, 98, 6617-6622.
[Weatherly 2004] Weatherly, S.C.; Volrath, S.L.; Elich, T.D. Expression and characterization of recombinant fungal acetyl-CoA carboxylase and isolation of a soraphen-binding domain (2004), Biochem. J., 380, 105-110.
[Shen 2004] Shen, Y.; Volrath, S.L.; Weatherly, S.C.; Elich, T.D.; Tong, L. A mechanism for the potent inhibition of eukaryotic acetyl-coenzyme A carboxylase by soraphen A, a macrocyclic polyketide natural product (2004), Mol. Cell, 16, 881-891.
[Tong 2005] Tong, L. Acetyl-coenzyme A carboxylase: crucial metabolic enzyme and attractive target for drug discovery (2005), Cell. Mol. Life Sci., 62, 1784-1803.
[Brownsey 2006] Brownsey, R.W.; Boone, A.N.; Elliott, J.E.; Kulpa, J.E.; Lee, W.M. Regulation of acetyl-CoA carboxylase (2006), Biochem. Soc. Trans., 34, 223-227.
[Clark 2006] Clark, R.F.; Zhang, T.; Xin, Z.; Liu, G.; Wang, Y.; Hansen, T.M.; Wang, X.; Wang, R.; Zhang, X.; Frevert, E.U.; Camp, H.S.; Beutel, B.A.; Sham, H.L.; Gu, Y.G. Structure-activity relationships for a novel series of thiazolyl phenyl ether derivatives exhibiting potent and selective acetyl-CoA carboxylase 2 inhibitory activity (2006), Bioorg. Med. Chem. Lett., 16, 6078-6081.
[Clark 2007] Clark, R.F.; Zhang, T.; Wang, X.; Wang, R.; Zhang, X.; Camp, H.S.; Beutel, B.A.; Sham, H.L.; Gu, Y.G. Phenoxy thiazole derivatives as potent and selective acetyl-CoA carboxylase 2 inhibitors: Modulation of isozyme selectivity by incorporation of phenyl ring substituents (2007), Bioorg. Med. Chem. Lett., 17, 1961-1965.
[Tong 2006] Tong, L.; Harwood, H.J. Acetyl-coenzyme A carboxylases: versatile targets for drug discovery (2006), J. Cell. Biochem., 99, 1476-1488.
[Zhang 2006] Zhang, X.Q.; Powles, S.B. Six amino acid substitutions in the carboxyl-transferase domain of the plastidic acetyl-CoA carboxylase gene are linked with resistance to herbicides in a Lolium rigidum population (2006), New Phytol., 172, 636-645.
[Yu 2007] Yu, Q.; Collavo, A.; Zheng, M.Q.; Owen, M.; Sattin, M.; Powles, S.B. Diversity of acetyl-coenzyme A carboxylase mutations in resistant Lolium populations: evaluation using clethodim (2007), Plant Physiol., 145, 547-558.
[Cheng 2007] Cheng, D.; Chu, C.H.; Chen, L.; Feder, J.N.; Mintier, G.A.; Wu, Y.; Cook, J.W.; Harpel, M.R.; Locke, G.A.; An, Y.; Tamura, J.K. Expression, purification, and characterization of human and rat acetyl coenzyme A carboxylase (ACC) isozymes (2007), Protein Expr. Purif., 51, 11-21.
[Kim 2007] Kim, K.W.; Yamane, H.; Zondlo, J.; Busby, J.; Wang, M. Expression, purification, and characterization of human acetyl-CoA carboxylase 2 (2007), Protein Expr. Purif., 53, 16-23.
[Shinde 2008] Shinde, P.; Srivastava, S.K.; Odedara, R.; Tuli, D.; Munshi, S.; Patel, J.; Zambad, S.P.; Sonawane, R.; Gupta, R.C.; Chauthaiwale, V.; Dutt, C. Synthesis of spiro[chroman-2,4-piperidin]-4-one derivatives as acetyl-CoA carboxylase inhibitors (2008), Bioorg. Med. Chem. Lett., 19, 949-953.
[Benson 2008] Benson, B.K.; Meades, G.J.; Grove, A.; Waldrop, G.L. DNA inhibits catalysis by the carboxyltransferase subunit of acetyl-CoA carboxylase: implications for active site communication (2008), Protein Sci., 17, 34-42.
[Raymer 2009] Raymer, B.; Kavana, M.; Price, A.; Wang, B.; Corcoran, L.; Kulathila, R.; Groarke, J.; Mann, T. Synthesis and characterization of a BODIPY-labeled derivative of Soraphen A that binds to acetyl-CoA carboxylase (2009), Bioorg. Med. Chem. Lett., 19, 2804-2807.
[Haque 2009] Haque, T.S.; Liang, N.; Golla, R.; Seethala, R.; Ma, Z.; Ewing, W.R.; Cooper, C.B.; Pelleymounter, M.A.; Poss, M.A.; Cheng, D. Potent biphenyl- and 3-phenyl pyridine-based inhibitors of acetyl-CoA carboxylase (2009), Bioorg. Med. Chem. Lett., 19, 5872-5876.
[Chonan 2009] Chonan, T.; Oi, T.; Yamamoto, D.; Yashiro, M.; Wakasugi, D.; Tanaka, H.; Ohoka-Sugita, A.; Io, F.; Koretsune, H.; Hiratate, A. (4-Piperidinyl)-piperazine: a new platform for acetyl-CoA carboxylase inhibitors (2009), Bioorg. Med. Chem. Lett., 19, 6645-6648.
[Corbett 2010] Corbett, J.W.; Freeman-Cook, K.D.; Elliott, R.; Vajdos, F.; Rajamohan, F.; Kohls, D.; Marr, E.; Zhang, H.; Tong, L.; Tu, M.; Murdande, S.; Doran, S.D.; Houser, J.A.; Song, W.; Jones, C.J.; Coffey, S.B.; Buzon, L.; Minich, M.L.; Dirico, K.J.; Tapley, S.; McPherson, R.K.; Sugarman, E.; Harwood, H.J.; Esler, W. Discovery of small molecule isozyme non-specific inhibitors of mammalian acetyl-CoA carboxylase 1 and 2 (2010), Bioorg. Med. Chem. Lett., 20, 2383-2388.
[Schreurs 2009] Schreurs, M.; van Dijk, T.H.; Gerding, A.; Havinga, R.; Reijngoud, D.J.; Kuipers, F. Soraphen, an inhibitor of the acetyl-CoA carboxylase system, improves peripheral insulin sensitivity in mice fed a high-fat diet (2009), Diabetes Obes. Metab., 11, 987-991.
[Petit 2010] Petit, C.; Bay, G.; Pernin, F.; Delye, C. Prevalence of cross- or multiple resistance to the acetyl-coenzyme A carboxylase inhibitors fenoxaprop, clodinafop and pinoxaden in black-grass (Alopecurus myosuroides Huds.) in France (2010), Pest Manag. Sci., 66, 168-177.
[Xiang 2009] Xiang, S.; Callaghan, M.M.; Watson, K.G.; Tong, L. A different mechanism for the inhibition of the carboxyltransferase domain of acetyl-coenzyme A carboxylase by tepraloxydim (2009), Proc. Natl. Acad. Sci. USA, 106, 20723-20727.
[Chonan 2011] Chonan, T.; Wakasugi, D.; Yamamoto, D.; Yashiro, M.; Oi, T.; Tanaka, H.; Ohoka-Sugita, A.; Io, F.; Koretsune, H.; Hiratate, A. Discovery of novel (4-piperidinyl)-piperazines as potent and orally active acetyl-CoA carboxylase 1/2 non-selective inhibitors: F-Boc and triF-Boc groups are acid-stable bioisosteres for the Boc group (2011), Bioorg. Med. Chem., 19, 1580-1593.
[Bengtsson 2011] Bengtsson, C.; Blaho, S.; Saitton, D.B.; Brickmann, K.; Broddefalk, J.; Davidsson, O.; Drmota, T.; Folmer, R.; Hallberg, K.; Hallen, S.; et al. Design of small molecule inhibitors of acetyl-CoA carboxylase 1 and 2 showing reduction of hepatic malonyl-CoA levels in vivo in obese Zucker rats (2011), Bioorg. Med. Chem., 19, 3039-3053.
[Keil 2010] Keil, S.; Mueller, M.; Zoller, G.; Haschke, G.; Schroeter, K.; Glien, M.; Ruf, S.; Focken, I.; Herling, A.W.; Schmoll, D. Identification and synthesis of novel inhibitors of acetyl-CoA carboxylase with in vitro and in vivo efficacy on fat oxidation (2010), J. Med. Chem., 53, 8679-8687.
[Bourrellier 2010] Bourrellier, A.; Valot, B.; Guillot, A.; Ambard-Bretteville, F.; Vidal, J.; Hodges, M. Chloroplast acetyl-CoA carboxylase activity is 2-oxoglutarate-regulated by interaction of PII with the biotin carboxyl carrier subunit (2010), Proc. Natl. Acad. Sci. USA, 107, 502-507.
[Chuakrut 2003a] Chuakrut, S.; Arai, H.; Ishii, M.; Igarashi, Y. Characterization of a bifunctional archaeal acyl coenzyme A carboxylase (2003), J. Bacteriol., 185, 938-947.
[Alves 2011] Alves, J.; Westling, L.; Peters, E.C.; Harris, J.L.; Trauger, J.W. Cloning, expression, and enzymatic activity of Acinetobacter baumannii and Klebsiella pneumoniae acetyl-coenzyme A carboxylases (2011), Anal. Biochem., 417, 103-111.
[Bourbeau 2013] Bourbeau, M.P.; Siegmund, A.; Allen, J.G.; Shu, H.; Fotsch, C.; Bartberger, M.D.; Kim, K.W.; Komorowski, R.; Graham, M.; Busby, J.; Wang, M.; Meyer, J.; Xu, Y.; Salyers, K.; Fielden, M.; Veniant, M.M.; Gu, W. Piperazine oxadiazole inhibitors of acetyl-CoA carboxylase (2013), J. Med. Chem., 56, 10132-10141.
[Evans 2017] Evans, A.; Ribble, W.; Schexnaydre, E.; Waldrop, G.L. Acetyl-CoA carboxylase from Escherichia coli exhibits a pronounced hysteresis when inhibited by palmitoyl-acyl carrier protein (2017), Arch. Biochem. Biophys., 636, 100-109 .
[Chuakrut 2003b] Chuakrut, S.; Arai, H.; Ishii, M.; Igarashi, Y. Characterization of a bifunctional archaeal acyl coenzyme A carboxylase (2003), J. Bacteriol., 185, 938-947 .
[Glatzel 2018] Glatzel, D.K.; Koeberle, A.; Pein, H.; Loeser, K.; Stark, A.; Keksel, N.; Werz, O.; Mueller, R.; Bischoff, I.; Fuerst, R. Acetyl-CoA carboxylase 1 regulates endothelial cell migration by shifting the phospholipid composition (2018), J. Lipid Res., 59, 298-311 .
[Wei 2015] Wei, J.; Tong, L. Crystal structure of the 500-kDa yeast acetyl-CoA carboxylase holoenzyme dimer (2015), Nature, 526, 723-727 .